adenophostin A
Mus musculus, Comparative Toxicogenomics Database, MeSH C085029

Adenophostin A results in increased activity of protein:
- Itpr2 (PMID 15201137)

Interactions in context:
- 2-aminoethoxydiphenyl borate inhibits the reaction [[adenophostin A results in increased activity of ITPR2 protein] which results in increased transport of Calcium] (PMID 15201137)
- [adenophostin A results in increased activity of ITPR2 protein] which results in increased transport of Calcium (PMID 15201137)
- xestospongin C inhibits the reaction [[adenophostin A results in increased activity of ITPR2 protein] which results in increased transport of Calcium] (PMID 15201137)
